Spindle pole
Organism: Homo sapiens
Source: UniProt location, location

Members (113):
1. AAAS, ABRAXAS2, ALMS1, ALPK1, ANKRD53, AUNIP, AURKA, BCCIP, BEX4, BIRC6, BRCC3, CALM1, CALM2, CALM3, CDC14A, CDC20, CDC25B, CEP104, CEP128, CEP19, CEP44, CEP85, CEP89, CEP95, CFAP53, CKAP2, CKAP2L, CKAP5, CSAG1, CSPP1, CTDP1, CTNNB1, CUL3, DDX11, DNAAF1, DYNC1I1, DYNC1LI1, EFHC1, ENKD1, FAM110A, FAM110C, FAM83D, FBF1, FRY, GIT1, GOLGA2, GPSM2, HAUS1, HAUS8, HNRNPU
2. HSF1, IK, INPPL1, IRAG2, KANSL1, KANSL3, KAT5, KATNA1, KATNAL1, KATNAL2, KATNB1, KATNBL1, KIF11, KIF20B, KIF2A, KNSTRN, LATS2, MAD1L1, MAD2L1, MAP10, MAPKBP1, MAPRE1, MCRS1, MTCL1, NEDD9, NEK2, NEK6, NEK7, NUDCD2, NUMA1, NUP62, ODF2, PLEKHG6, POC1A, POC1B, PPP2CA, PPP2CB, PRC1, PSRC1, RAD21, RAE1, RALBP1, RASSF1, RASSF10, RGS14, RMDN1, RMDN2, RMDN3, SGO1, SPAG5
3. SPDL1, TACC3, TBCCD1, TMEM201, TNKS, TOPBP1, TPX2, TTC28, UNC119, UXT, WDR62, WDR73, YPEL5